Schematic illustration of the autophagic pathway
Regulation of Autophagy in Cells Infected With Oncogenic Human Viruses and Its Impact on Cancer Development. Tiziana Vescovo, et al. Front Cell Dev Biol. 2020;8:47. PMC7059124, F1

A schematic illustration of the autophagic pathway. Nutrient-rich conditions stimulate mTOR kinase activation and its inhibition of the ULK1/2 complex. Low nutrients and/or growth factors stimulate AMPK, promote mTOR inhibition, and allow ULK1/2 complex to stimulate autophagy. ULK1/2 and VPS34/BECLIN 1 complexes induce autophagy and the formation of the isolation membrane. Then, autophagy-related gene (ATG)5/12 complex and LC3 promote autophagosome formation. Subsequently, autophagosomes fused with lysosomes and the contained material is finally degraded by lysosomal proteases. Essential complexes in the formation of autolysosomes are soluble N-ethylmaleimide-sensitive factor attachment protein receptors (SNAREs), Rab7, tethering factors, and VPS34/BECLIN 1 complex II (containing UVRAG) and its negative regulator Rubicon.

Text mining of the figure suggests these Homo sapiens genes: MTOR, ULK1, ULK2, UVRAG, ATG7, ATG3, ATG12, ATG5, ATG10
Text mining of the figure suggests these Mus musculus genes: Mtor, Ulk1, Ulk2, Rab7, Uvrag, Atg7, Atg3, Atg12, Atg5, Atg10
